impaired, Learning and memory
Key event 637, AOP-Wiki

Level of organisation: Individual
Upstream events: N/A, Neurodegeneration; Decreased, Neuronal network function in adult brain; Degeneration of dopaminergic neurons of the nigrostriatal pathway; Synaptic dysfunction; Disruption, neurotransmitter release
Downstream events: Parkinsonian motor deficits

Part of:
- Neuron defect induced early behavioral change (AOP 471, as adverse outcome)